MNXR192739: 6-chloropyridine-2,3,5-triol,FADH2:oxygen oxidoreductase (dechlorinating)

Reaction: FADH2 (MNXM1105762) + 6-Chloropyridine-2,3,5-triol (MNXM1130092) + O2 (MNXM735438) = FAD (MNXM1364149) + 3,6-dihydroxypyridine-2,5-dione (MNXM147376) + chloride (MNXM735978) + H2O (WATER)
Mass and charge balanced.
EC numbers: 1.14.14.172 (3,5,6-trichloropyridin-2-ol monooxygenase)

The same reaction in each source database:
- KEGG R12619 (6-chloropyridine-2,3,5-triol,FADH2:oxygen oxidoreductase (dechlorinating)): 6-Chloropyridine-2,3,5-triol + FADH2 + Oxygen <=> 3,6-Dihydroxypyridine-2,5-dione + Cl- + FAD + H2O
